4-aminodiphenylamine
Homo sapiens, Comparative Toxicogenomics Database, MeSH C031506

Interactions in context:
- 4-aminodiphenylamine affects the reaction [Tetrachlorodibenzodioxin results in increased expression of CYP1A1 mRNA] (PMID 22344700)
